Reactions and enzymes of one metabolic pathway
1. ATP + L-histidine + 4-aminobutanoate = ADP + phosphate + homocarnosine
   enzyme: carnosine synthase (EC 6.3.2.11) [Homo sapiens CARNS1; Mus musculus Carns1]
   note: homocarnosine is synthesized by |FRAME: CPLX-8005| with catalytic efficiency that is 14-26-fold lower than for carnosine |CITS: [2009775]|.; natural substrates
   ids: KEGG R01991; MetaCyc RXN-11222; BRENDA BS404431
Gene names in square brackets are Swiss-Prot proteins with that EC number.

Pathway: homocarnosine biosynthesis (MetaCyc pathway; reactions matched in BKMS-react)